# Glepaglutide (USAN)
KEGG drug D11337
Also called: Zeydovio (TN)

Properties
Formula: C197H325N53O55
Exact mass: 4313.4264
Mol weight: 4316.01
Type: Peptide
Sequence: HGEGTFSSEL ATILDALAAR DFIAWLIATK ITDKKKKKK

Efficacy
Anti-inflammatory, Glucagon-like peptide 2 receptor agonist

Targets
GLP2R

Pathways of the targets
Neuroactive ligand-receptor interaction (hsa04080)

Classification
Anatomical Therapeutic Chemical (ATC) classification > A ALIMENTARY TRACT AND METABOLISM > A16 OTHER ALIMENTARY TRACT AND METABOLISM PRODUCTS > A16A OTHER ALIMENTARY TRACT AND METABOLISM PRODUCTS > A16AX Various alimentary tract and metabolism products > A16AX26 Glepaglutide
Target-based classification of drugs > G Protein-coupled receptors > Secretin receptor family > Glucagon > GLP2R
New drug approvals in Europe [br08329.html] > European public assessment reports (EPAR) authorised medicine
New drug approvals in the USA, Europe and Japan [br08328.html] > Approval dates by FDA, EMA and PMDA

Comment
Treatment of short bowel syndrome
ATC code: A16AX26

Cross-references
PubChem: 384585315
